Organism: Homo sapiens
Assembly: Heterodimer

Components:
CXCL8 (Interleukin-8, UniProt P10145), 2 copies
CXCR2 (C-X-C chemokine receptor type 2, UniProt P25025), 1 copy

Evidence: physical interaction evidence used in manual assertion (ECO:0000353); intact:EBI-16008927
References: PMID 37433790, PMID 29143165, PMID 32610344

Complex: CXCL8-CXCR2 receptor-ligand complex
Complex Portal accession: CPX-9821
Also called: IL8-IL8RB complex

Chemotactic receptor complex involved in neutrophil activation. CXCL8 is a member of the ELR+ CXC subfamily of chemokines known to activate neutrophils and dimerise under physiological conditions. CXCL8 mediates its effects through binding to its G-protein coupled receptors, CXCR1 (CPX-9601) and CXCR2 (this complex). CXCL8 is secreted by cells at sites of injury and infection to trigger a transient increase in cytosolic calcium in neutrophils via a GTP-binding protein and chemotaxis through both CXCR1 and CXCR2, but only CXCR1 can mediate phospholipase D activation and respiratory burst.

Properties: Monomeric CXCL8 folds into a three-strand beta-sheet with an alpha-helix at the C-terminus, then dimerises through edge-to-edge contacts to form a single six-stranded sheet. Monomeric CXCL8 has been shown to interact more strongly with both CXCR1 and CXCR2 than the dimeric form. The preference of CXCR2 for monomeric CXCL8 may be a result of steric clashes with the second extracellular loop of of CXCR. CXCL8 dimerisation is therefore thought to play a regulatory role in mediating CXCL8 activity. A 'DRYLAIV 'motif within the second intracellular loop at the end of transmembrane domain 3 of CXCR2 enables downstream signalling via G proteins and the subsequent activation of several signalling pathways, including the MAP kinase pathway.

Gene Ontology: regulation of chemotaxis (GO:0050920); chemokine receptor activity (GO:0004950); positive regulation of cytosolic calcium ion concentration (GO:0007204); neutrophil chemotaxis (GO:0030593); neutrophil activation (GO:0042119); G protein-coupled receptor signaling pathway (GO:0007186); G protein-coupled receptor complex (GO:0097648)